1,4-dihydroxy-2-naphthoate biosynthesis in Rhodococcus jostii (strain RHA1)

Class: Quinol/quinone metabolism

Sub-pathway: 1,4-dihydroxy-2-naphthoate from chorismate
Step 2 of 7: 2-succinyl-5-enolpyruvyl-6-hydroxy-3-cyclohexene-1-carboxylate synthase, gene menD (RHA1_ro01997), UniProt Q0SF82, EC 2.2.1.9
  isochorismate + 2-oxoglutarate + H(+) = 5-enolpyruvoyl-6-hydroxy-2-succinyl-cyclohex-3-ene-1-carboxylate + CO2 [RHEA:25593]
  Cofactors: Mg(2+), Mn(2+), thiamine diphosphate
  Function: Catalyzes the thiamine diphosphate-dependent decarboxylation of 2-oxoglutarate and the subsequent addition of the resulting succinic semialdehyde-thiamine pyrophosphate anion to isochorismate to yield 2-succinyl-5-enolpyruvyl-6-hydroxy-3-cyclohexene-1-carboxylate (SEPHCHC).
  Evidence for the pathway: by sequence model
